trehalose biosynthesis IV

Organisms with evidence: Stutzerimonas stutzeri, Pimelobacter sp., Mycolicibacterium smegmatis, Thermus aquaticus
Source: MetaCyc

Reactions in order:
1. α-maltose <=> α,α-trehalose (EC 5.4.99.16; 5.4.99.16-RXN)
   enzyme: trehalose synthase [Pseudomonas stutzeri], encoded by treS (Q9LAS5); inhibited by Hg2+, Cu2+; located in cytosol
   enzyme: trehalose synthase [Pimelobacter sp.], encoded by treS (P72235); inhibited by Zn2+, Ni2+, Hg2+, Cu2+
   enzyme: trehalose synthase [Mycobacterium smegmatis], encoded by treS (MSMEG_6515); activated by nigerose (allosteric); inhibited by tris (competitive)
   enzyme: trehalose synthase, gene not recorded; inhibited by Zn2+, Cu2+, tris, Hg2+
   enzyme: trehalose synthase [Thermus aquaticus], encoded by treS

Genes (1): treS

Identifier: PWY-2622
Pathway class: Trehalose Biosynthesis
Expected taxonomic range: Bacteria
